Organism: Escherichia coli (strain UTI89 / UPEC)

Member: Crotonobetainyl-CoA reductase, gene caiA (UTI89_C0045), UniProt Q1RGF9, EC 1.3.8.13
  4-(trimethylamino)butanoyl-CoA + oxidized [electron-transfer flavoprotein] + H(+) = crotonobetainyl-CoA + reduced [electron-transfer flavoprotein] [RHEA:51584]
  Cofactors: FAD
  Location: Cytoplasm
  Function: Catalyzes the reduction of crotonobetainyl-CoA to gamma-butyrobetainyl-CoA.
  Evidence for the pathway: by sequence model
Member: L-carnitine CoA-transferase, gene caiB (UTI89_C0044), UniProt Q1RGG0, EC 2.8.3.21
  crotonobetainyl-CoA + (R)-carnitine = crotonobetaine + (R)-carnitinyl-CoA [RHEA:28526]
  4-(trimethylamino)butanoyl-CoA + (R)-carnitine = (R)-carnitinyl-CoA + 4-(trimethylamino)butanoate [RHEA:28418]
  Location: Cytoplasm
  Evidence for the pathway: by sequence model
Member: Crotonobetaine/carnitine--CoA ligase, gene caiC (UTI89_C0043), UniProt Q1RGG1, EC 6.2.1.48
  4-(trimethylamino)butanoate + ATP + CoA = 4-(trimethylamino)butanoyl-CoA + AMP + diphosphate [RHEA:55960]
  crotonobetaine + ATP + CoA = crotonobetainyl-CoA + AMP + diphosphate [RHEA:30079]
  (R)-carnitine + ATP + CoA = (R)-carnitinyl-CoA + AMP + diphosphate [RHEA:28514]
  Evidence for the pathway: by sequence model
Member: Carnitine operon protein CaiE, gene caiE (UTI89_C0041), UniProt Q1RGG3
  Function: Overproduction of CaiE stimulates the activity of CaiB and CaiD.
  Evidence for the pathway: by sequence model
Member: L-carnitine/gamma-butyrobetaine antiporter, gene caiT (UTI89_C0046), UniProt Q1RGF8
  4-(trimethylamino)butanoate(in) + (R)-carnitine(out) = 4-(trimethylamino)butanoate(out) + (R)-carnitine(in) [RHEA:29427]
  Location: Cell inner membrane; Multi-pass membrane protein
  Function: Catalyzes the exchange of L-carnitine for gamma-butyrobetaine.
  Evidence for the pathway: by sequence model
Member: Protein FixB, gene fixB (UTI89_C0048), UniProt Q1RGF6
  Function: Required for anaerobic carnitine reduction. May bring reductant to CaiA.
  Evidence for the pathway: by sequence model

Pathway: carnitine metabolism (amine and polyamine metabolism) in Escherichia coli (strain UTI89 / UPEC).
